Regulated entity: USP33
Type: protein
Organism: Homo sapiens
Identifier: Q8TEY7
Protein name: Ubiquitin carboxyl-terminal hydrolase 33

Curated causal relations that act on it:
VCB-Cul2 (complex: VHL, RBX1, CUL2, ELOC, ELOB) destabilizes USP33 by polyubiquitination.
  Evidence (PMID 11739384; Chlorocebus aethiops, COS-7 cell): Finally, we demonstrate that VDU1 is able to be ubiquitinated via a pVHL-dependent pathway for proteasomal degradation, and VHL mutations that disrupt the interaction between VDU1 and pVHL abrogate the ubiquitination of VDU1. Our findings indicate that VDU1, a novel ubiquitin-specific processing protease, is a downstream target for ubiquitination and degradation by pVHL E3 ligase. Targeted degradation of VDU1 by pVHL could be crucial for regulating the ubiquitin-proteasome degradation pathway.
  Evidence (PMID 12056827; Chlorocebus aethiops, COS-7 cell): VDU1 and VDU2 could be important substrates of pVHL E3 ligase complex. Finally, we demonstrate that VDU2 can also be ubiquitinated and degraded in a pVHL-dependent manner.pVHL mediates the degradation of hVDU2 by proteasome. we have demonstrated that both VDU1 and VDU2 also bind to the β-domain of pVHL and several naturally occurring mutations in the β-domain disrupt the interaction between VDU1/VDU2 and pVHL. If pVHL is mutated either in the α-domain or β-domain, VDU1 and VDU2 would not be ubiquitinated and degraded properly. This could lead to accumulation of these two proteins in the cells. Together, our results suggest that VDU1 and VDU2 might be relevent to pVHL-related tumorigenesis.